Pik3cb, phosphatidylinositol 3-kinase, catalytic, beta polypeptide (Mus musculus)
============================================================

Lipid-related gene in the LIPID MAPS Proteome Database (LMP001311). Gene ID 74769. UniProt Q8BTI9.

Synonyms: 1110001J02Rik; AI447572; p110beta
Map Location: 9 9 E4
EC Number: 2.7.1.153
Catalytic Activity: ATP + 1-phosphatidyl-1D-myo-inositol 4,5- bisphosphate = ADP + 1-phosphatidyl-1D-myo-inositol 3,4,5- trisphosphate.
Disruption Phenotype: Mice have defects in autophagosome formation. Have normal bleeding time but are resistant to thrombosis after arterial injury. Mice fail to induce tumors in a model of prostate tumor formation induced by Pten loss. {ECO:0000269 PubMed:18594509, ECO:0000269 PubMed:19515725, ECO:0000269 PubMed:20065293, ECO:0000269 PubMed:21059846}.
Function: Phosphoinositide-3-kinase (PI3K) that phosphorylates PtdIns (Phosphatidylinositol), PtdIns4P (Phosphatidylinositol 4- phosphate) and PtdIns(4,5)P2 (Phosphatidylinositol 4,5- bisphosphate) to generate phosphatidylinositol 3,4,5-trisphosphate (PIP3). PIP3 plays a key role by recruiting PH domain-containing proteins to the membrane, including AKT1 and PDPK1, activating signaling cascades involved in cell growth, survival, proliferation, motility and morphology. Involved in the activation of AKT1 upon stimulation by G-protein coupled receptors (GPCRs) ligands such as CXCL12, sphingosine 1-phosphate, and lysophosphatidic acid. May also act downstream receptor tyrosine kinases. Required in different signaling pathways for stable platelet adhesion and aggregation. Plays a role in platelet activation signaling triggered by GPCRs, alpha-IIb/beta-3 integrins (ITGA2B/ ITGB3) and ITAM (immunoreceptor tyrosine-based activation motif)-bearing receptors such as GP6. Regulates the strength of adhesion of ITGA2B/ ITGB3 activated receptors necessary for the cellular transmission of contractile forces. Required for platelet aggregation induced by F2 (thrombin) and thromboxane A2 (TXA2). Has a role in cell survival. May have a role in cell migration. Involved in the early stage of autophagosome formation. Modulates the intracellular level of PtdIns3P (Phosphatidylinositol 3-phosphate) and activates PIK3C3 kinase activity. May act as a scaffold, independently of its lipid kinase activity to positively regulate autophagy. May have a role in insulin signaling as scaffolding protein in which the lipid kinase activity is not required. May have a kinase-independent function in regulating cell proliferation and in clathrin-mediated endocytosis. Mediator of oncogenic signal in cell lines lacking PTEN. The lipid kinase activity is necessary for its role in oncogenic transformation. Required for the growth of ERBB2 and RAS driven tumors. {ECO:0000269 PubMed:18544649, ECO:0000269 PubMed:18594509, ECO:0000269 PubMed:19515725, ECO:0000269 PubMed:19940148, ECO:0000269 PubMed:20065293, ECO:0000269 PubMed:21059846}.
Pathway: Phospholipid metabolism; phosphatidylinositol phosphate biosynthesis.
Ptm: Phosphorylation at Ser-1064 down-regulates lipid kinase activity. {ECO:0000250}.
Similarity: Belongs to the PI3/PI4-kinase family. {ECO:0000255 PROSITE-ProRule:PRU00877, ECO:0000255 PROSITE- ProRule:PRU00879, ECO:0000255 PROSITE-ProRule:PRU00880}.
Similarity: Contains 1 C2 PI3K-type domain. {ECO:0000255 PROSITE- ProRule:PRU00880}.
Similarity: Contains 1 PI3K-ABD domain. {ECO:0000255 PROSITE- ProRule:PRU00877}.
Similarity: Contains 1 PI3K/PI4K domain. {ECO:0000255 PROSITE- ProRule:PRU00269}.
Similarity: Contains 1 PI3K-RBD domain. {ECO:0000255 PROSITE- ProRule:PRU00879}.
Similarity: Contains 1 PIK helical domain. {ECO:0000255 PROSITE- ProRule:PRU00878}.
Subcellular Location: Cytoplasm {ECO:0000250}. Nucleus {ECO:0000250}. Note=Interaction with PIK3R2 is required for nuclear localization and export.
Subunit: Heterodimer of a catalytic subunit PIK3CB and a p85 regulatory subunit (PIK3R1, PIK3R2 or PIK3R3). Interaction with PIK3R2 is required for nuclear localization and nuclear export (By similarity). Part of a complex with PIK3R1 and PTEN (By similarity). Binding to PTEN may antagonize the lipid kinase activity under normal growth conditions (By similarity). Part of a complex involved in autophagosome formation composed of PIK3C3 and PIK3R4. Interacts with BECN1, ATG14 and RAB5A. {ECO:0000250, ECO:0000269 PubMed:21059846}.
KEGG pathways: AMPK signaling pathway; Signaling pathways regulating pluripotency of stem cells; cAMP signaling pathway; cGMP-PKG signaling pathway
GO function: 1-phosphatidylinositol-3-kinase activity (IMP); 1-phosphatidylinositol-4-phosphate 3-kinase activity (IBA); ATP binding (IEA); insulin receptor substrate binding (IPI); phosphatidylinositol-4,5-bisphosphate 3-kinase activity (IBA)
GO process: autophagy (IEA); cellular calcium ion homeostasis (IMP); embryonic cleavage (IMP); endocytosis (IEA); homophilic cell adhesion via plasma membrane adhesion molecules (IMP); phosphatidylinositol-3-phosphate biosynthetic process (IMP); phosphatidylinositol-mediated signaling (IEA); platelet activation (IMP); regulation of cell-matrix adhesion (IMP)
GO component: nucleus (IEA); phosphatidylinositol 3-kinase complex (IBA); plasma membrane (IBA)
Domains: Armadillo-type fold; C2 domain; Phosphatidylinositol 3-/4-kinase, catalytic domain; Phosphatidylinositol 3-kinase Ras-binding (PI3K RBD) domain; Phosphatidylinositol 3-kinase adaptor-binding (PI3K ABD) domain; Phosphatidylinositol 3-kinase, C2 domain; Phosphatidylinositol 3/4-kinase, conserved site; Phosphatidylinositol Kinase; Phosphoinositide 3-kinase, accessory (PIK) domain; Protein kinase-like domain; Ubiquitin-related domain